# NTMT1 (N-terminal Xaa-Pro-Lys N-methyltransferase 1)

Organism: Homo sapiens
Source: CollecTRI2
Regulator class: candidate transcription cofactor
Content: signed links from curated resources and from text mining of abstracts (ExTRI2); counts in brackets are statements of an increase or a decrease

Activated targets (3):
- ELK3 (ETS transcription factor ELK3): ExTRI2 (2 up, 0 down); PMID 34450313
- MAPK1 (mitogen-activated protein kinase 1): ExTRI2 (2 up, 0 down); PMID 37802656
- GFAP (glial fibrillary acidic protein): ExTRI2 (2 up, 0 down); PMID 37802656

Targets with no sign in the literature, given a positive sign by the database's default rules (7):
- CENPA (centromere protein A): ExTRI2; PMID 28266506
- CENPB (centromere protein B): ExTRI2; PMID 23978223
- HEMK2 (HemK methyltransferase 2, ETF1 glutamine and histone H4 lysine): ExTRI2; PMID 34192867
- MORF4L1 (mortality factor 4 like 1): ExTRI2; PMID 33561748
- MYL9 (myosin light chain 9): ExTRI2; PMID 30242065
- OLA1 (Obg like ATPase 1): ExTRI2; PMID 31857877
- SET (SET nuclear proto-oncogene): ExTRI2; PMID 20668449
